Relations of Homo sapiens TBCE in Comparative Toxicogenomics Database, through Pathway Commons
Pathway Commons computed the links between genes from records about chemicals. Many just mean that two genes share a chemical or a treatment in the cited papers.

TBCE has its state changed by AQP7 [PMID 11972053, 32406909]; AQP9 [PMID 11972053, 19341753, 32406909]; AS3MT [PMID 28537708, 32406909]; CTSL [PMID 23968587, 32406909]; GSTO1 [PMID 16930657, 32406909]; OGA; PNP [PMID 12928150, 19248796, 32406909]; SLCO1B1 [PMID 16479312, 32406909].
TBCE is affected by Bisphenol B [PMID 34186270]; aflatoxin B1 [PMID 30157460]; all-trans-retinoic acid [PMID 33167477]; aristolochic acid A [PMID 33212167]; arsenite(3-) [PMID 32406909]; atrazine [PMID 22378314]; bisphenol A [PMID 33376534]; bisphenol F [PMID 34186270]; cobalt dichloride [PMID 19376846]; cyclosporin A [PMID 25562108]; enzyme inhibitor [PMID 23301498]; hydrogen peroxide [PMID 20044591]; ivermectin [PMID 32959892]; valproic acid [PMID 23179753, 29154799].
TBCE is in a complex with G3BP1.